Tacrolimus
Cavia, Comparative Toxicogenomics Database, MeSH D016559

Tacrolimus results in increased activity of protein:
- ITPR1 (PMID 16278292)

Interactions in context:
- Tacrolimus inhibits the reaction [FKBP1A protein binds to ITPR1 protein] (PMID 16278292)
